Pathway figure: Signalling pathways and transcription factors involved in MSC senescence
Paper: Mesenchymal Stem Cell Senescence during Aging:From Mechanisms to Rejuvenation Strategies. Xinchen Jiang, et al. Aging Dis. 2023 Oct 1;14(5):NA. PMC10529739, F3
Automatic matches of the figure's words to Homo sapiens gene names (unchecked): MSC, SIRT5, NMNAT3, NAMPT, SIRT3, SIRT4, MTOR, SIRT7, SIRT2, SIRT1, SIRT6, CTNNB1, NMNAT1

Caption: Signalling pathways and transcription factors involved in MSC senescence. Three major pathways contribute to the senescence of MSCs: Sirtuins/NAD+, AKT/mTOR, and Wnt/β-catenin and some transcription factors. The Sirtuin family of NAD-dependent protein deacetylases affects the functioning and metabolism of MSCs. SIRT1, SIRT6, and SIRT7 are found in the nucleus, SIRT2 is found in the cytoplasm, and SIRT3, SIRT4, and SIRT5 are found in the mitochondria. The knockout of Sirtuin induces the senescence of MSCs and inhibits their proliferation. ROS and other pro-senescence factors activate the p53-p21 and p16INK4A cell cycle arrest pathways. Consequently, retinoblastoma protein (Rb) is maintained in a hypophosphorylated state, which suppresses the expression of S-phase genes. AKT/mTOR signaling activates the p53/p21 and Rb/p16 pathways to block cell cycle progression and maintain an arrest in cell growth. Wnt/β-catenin signaling can lead to MSC senescence by promoting the production of intracellular ROS. Oxidative stress-associated β-catenin downregulation is involved in MSC senescence during aging. SRIT, Sirtuin; ROS, reactive oxygen species; mTOR, mammalian target of rapamycin; NAD+, oxidized nicotinamide adenine dinucleotide; NMN, nicotinamide mononucleotide; NAM, nicotinamide; Nampt, nicotinamide phosphoribosyltransferase; NAMPT, nicotinamide phosphoribosyltransferase; NMNAT, Nicotinamide mononucleotide adenylyltransferase.
